Relations of Homo sapiens ARL5A in Comparative Toxicogenomics Database, through Pathway Commons
This database curates links between chemicals and genes. Its gene-to-gene pairs are inferred by rule, often only because both genes are linked to the same chemical, so the cited papers may not show a direct effect.

ARL5A has its expression controlled by NOG [PMID 27188386].
ARL5A has its state changed by ABCB1 [PMID 25728017, 28903495]; ALAD [PMID 16341691, 19515364, 20510440, 28903495, 30025905, 30081045]; ALDH2 [PMID 28212632, 28903495]; BACH1 [PMID 28903495, 36096218]; GCLM [PMID 25728017, 28903495]; GSTT1 [PMID 25728017, 28903495]; HECTD4 [PMID 28212632, 28903495]; MT2A [PMID 22005883, 28903495]; MYL2 [PMID 28212632, 28903495]; SLC11A2 [PMID 25483413, 28903495]; SLC4A7 [PMID 17687451, 28903495]; STIM1 [PMID 24953315, 28903495]; TRPC1 [PMID 24953315, 28903495]; VDR [PMID 19515364, 20692022, 23433214, 28903495].
ARL5A is affected by (-)-demecolcine [PMID 23649840]; Aflatoxin B2 alpha [PMID 30157460]; Arsenic [PMID 32525701]; Lactic Acid [PMID 30851411]; Selenium [PMID 19244175]; Vincristine [PMID 23649840]; aflatoxin B1 [PMID 30157460]; aristolochic acid A [PMID 33212167]; benzo[a]pyrene [PMID 30157460]; cyclosporin A [PMID 20106945, 25562108]; dorsomorphin [PMID 27188386]; doxorubicin [PMID 29803840]; formaldehyde [PMID 23649840]; hydrogen peroxide [PMID 18951874]; isobutanol [PMID 29432896]; lead(0) [PMID 28903495]; methyl methanesulfonate [PMID 23649840]; ochratoxin A [PMID 22124623]; potassium dichromate [PMID 23718831]; valproic acid [PMID 23179753, 26272509, 27188386].